Smurf1: innate immunity interactions
Curated in InnateDB. Organism: Mus musculus.

- Mavs physically associates with Smurf1 (physical association). anti bait coimmunoprecipitation, macrophage, ascites, PMID 23087404